Lanosterol
Rattus norvegicus, Comparative Toxicogenomics Database, MeSH D007810

Interactions in context:
- [Ketoconazole results in increased activity of CYP51 protein] which results in increased abundance of Lanosterol (PMID 12617470)
